Post-Translational Regulation of Signaling Mucins
Post-Translational Regulation of Signaling Mucins. Paul J. Cullen. Curr Opin Struct Biol. ;21(5):590-596. PMC3189326, Figure 2

A) Notch can bind to transmembrane ligands of the Delta and Serrate/Jagged families. Fringe is a glycosyltransferase that modifies Notch and enhances a Delta-specific response (green arrows) while inhibiting Serrate/Jagged-specific responses (red arrows). B) Two yeast MAPK pathways that share components. Nutrient limitation activates the filamentous growth pathway through Msb2 (green arrows). Osmotic stress activates the HOG pathway through Msb2 and Hkr1 (red arrows). Reduced glycosylation of Msb2 specifically triggers the filamentous growth pathway through a core module composed of proteins that are shared between the two pathways, shown in grey. The lighter dashed red arrows designate a function for Msb2 in the HOG pathway.

Text mining of the figure suggests these Homo sapiens genes: SRRT, TCF23, NOTCH2, MAP2K1, NOTCH4, NOTCH3, NOTCH1
